Glucose-dependent insulinotropic receptor (gene GPR119, UniProt Q7TQN8, HMDBP13913); also called G-protein coupled receptor 119

Organism: Rattus norvegicus
Specific function: Receptor for the endogenous fatty-acid ethanolamide oleoylethanolamide (OEA) and lysophosphatidylcholine (LPC). Functions as a glucose-dependent insulinotropic receptor. The activity of this receptor is mediated by G proteins which activate adenylate cyclase. Seems to act through a G(s) mediated pathway.
Domains: 7tm_1 (PF00001)

Associated metabolites
Lysophosphatidylcholine

Pathways
cAMP signaling pathway (map04024); Insulin secretion (map04911)

Gene Ontology
Biological process: regulation of metabolic process; adenylate cyclase-activating G-protein coupled receptor signaling pathway; insulin secretion
Cellular component: cytoplasm; receptor complex; plasma membrane; integral to membrane
Molecular function: phosphatidylcholine binding; G protein-coupled receptor activity

References
PMID 14623098, PMID 15607732, PMID 17289847